(LFuc)1(Ser/Thr)1 (cpd21738) in ModelSEED biochemistry

KEGG G13052

Formed in:
- GDP-L-fucose + Protein serine <=> GDP + (LFuc)1(Ser/Thr)1 (rxn39936)
Consumed in:
- UDP-N-acetylglucosamine + (LFuc)1(Ser/Thr)1 <=> UDP + (GlcNAc)1(LFuc)1(Ser/Thr)1 (rxn39937)
- UDP-glucose + (LFuc)1(Ser/Thr)1 <=> UDP + (Glc)1(LFuc)1(Ser/Thr)1 (rxn39947)